Reaction: H+ + NADPH + O2 + ent-Isokaurene <-> H2O + NADP+ + 7alpha-Hydroxy-ent-isokaurene (SABIO-RK)

Oryza sativa: oryzalexin D synthase (EC 1.14.14.123), CYP76M8 (Q6YTF1). Source: Characterization of CYP76M5-8 indicates metabolic plasticity within a plant biosynthetic gene cluster (PMID 22215681).
  ent-Isokaurene + O2 + H+ + NADPH => NADP+ + H2O + 7alpha-Hydroxy-ent-isokaurene